OAT: innate immunity interactions
Curated in InnateDB. Organism: Homo sapiens.

- ADRB2 physically associates with OAT (physical association). coimmunoprecipitation, epithelial cell, embryonic kidney cell line, PMID 23798571
- CDK2 physically associates with OAT (physical association). coimmunoprecipitation, embryonic stem cell line, PMID 21319273